RAB3A: pathway-derived functional interactions
Reactome functional interaction network. Organism: Homo sapiens.

RAB3A acts on [catalysis, same complex, shared input] CPLX1, PPFIA1, PPFIA2, PPFIA3, PPFIA4, RIMS1, SNAP25, STX1A, STXBP1, TSPOAP1.
RAB3A acts on and is acted on by [activation, catalysis, same complex, shared input] UNC13B.
RAB3A is acted on by [activation] APBA1, CASK, LIN7A, LIN7B, LIN7C.
RAB3A is acted on by [catalysis, same complex, shared input] SLC18A3.
RAB3A is acted on by [catalysis] MADD, RAB3IL1.
RAB3A is functionally linked, without direction, to [same complex, shared input] CHM, CHML, RABGGTA, RABGGTB.
RAB3A is functionally linked, without direction, to [same complex] BSN, CTBP2, DNAJC5, GAD1, GAD2, GDI1, GDI2, HSPA8, OTOF, PCLO, SLC17A7, SLC17A8, SLC18A2, SLC32A1, SYN1, SYP, SYT1, VAMP2.